EC 4.98.1.1: protoporphyrin ferrochelatase (BRENDA) (part 6 of 8)
Reaction: protoheme + 2 H+ = protoporphyrin + Fe2+

Variants (continued):
- E343D (the catalytic efficiency of the variant is significantly diminished from the wild type enzyme); Homo sapiens [Medlock 2021]
- E343K (crystals belong to the triclinic space group P1, possess [2Fe-2S] clusters); Homo sapiens [Medlock 2007b]
- E343K (upper lip of the active site is altered in spatial orientation in the E343K substrate-bound mutant relative to the wild-type enzyme structure); Homo sapiens [Medlock 2007a]
- E343Q (the mutant has unmeasurable activity in vitro with iron and protoporphyrin as substrates); Homo sapiens [Medlock 2021]
- E61K (lower KM-value than the wild-type with protoporphyrin IX as substrate, higher KM-value than the wild-type with Fe2+ as substrate); Bacillus subtilis [Kwon 2004]
- E61K/L185Q/G212D (lower KM-value than the wild-type with protoporphyrin IX as substrate, higher KM-value than the wild-type with Fe2+ as substrate); Bacillus subtilis [Kwon 2004]
- F110A (unaltered Km values, but with a diminished Kcat with respect to wild-type enzyme); Homo sapiens [Medlock 2007a]
- F110A (variant of human ferrochelatase); Homo sapiens [Medlock 2009]
- F110A/E343D (the catalytic efficiency of the variant is significantly diminished from the wild type enzyme); Homo sapiens [Medlock 2021]
- F283L (the mutation eliminates inhibition by Ni2+); Mus musculus [Hunter 2010]
- F323L (the mutant exhibits an enhanced Ni2+-chelatase activity over that of the parent wild type ferrochelatase); Rattus norvegicus [McIntyre 2011]
- F417S (complements the ferrochelatase-deficient delta-hemH Escherichia coli, no activity); Homo sapiens [Najahi-Missaoui 2005]
- F417S (less than 2% of normal activity); Homo sapiens [Dailey 1994]
- FeChDELTA347 (removal of the C-terminal CAB-domain led to a greatly increased turnover number, kcat, compared to the full length protein); Synechocystis sp. [Storm 2013]
- G47Delta (no enzymic activity); Saccharomyces cerevisiae [Grzybowska 2002]
- G47S (thermosensitive phenotype); Saccharomyces cerevisiae [Gora 1996]
- H157A (co-expressed with wild-type, 23-30% of wild-type activity (homogenate), loss of function (purified enzyme)); Homo sapiens [Ohgari 2005]
- H183A (almost inactive enzyme, Kd for Zn(II) is 0.015 mM, 4fold decrease in affinity compared to wild-type enzyme); Bacillus subtilis [Hansson 2007]
- H183A (less than 1% of wild-type activity); Bacillus subtilis [Hansson 2007]
- H183C (Kd for Zn(II) is 0.00064 mM, 6fold increased affinity compared to wild-type); Bacillus subtilis [Hansson 2007]
- H183C (inactive); Bacillus subtilis [Shipovskov 2005]
- H183C (less than 1% of wild-type activity); Bacillus subtilis [Hansson 2007]
- H207N (addition of metalated porphyrins yields a 1:1 complex comparable with wild type); Mus musculus [Franco 2000]
- H235L (no enzymic activity); Saccharomyces cerevisiae [Grzybowska 2002]
- H263A (co-expressed with wild-type, 23-30% of wild-type activity (homogenate), 37.5-43% of wild-type activity (purified enzyme), exhibits a heterodimeric form when purified); Homo sapiens [Ohgari 2005]
- H287C (the mutant is substrate-inhibited by Zn2+ and Cu2+ and shows decreased inhibition by Ni2+ compare to the wild type enzyme); Mus musculus [Hunter 2010]
- H287L (the mutant is not substrate-inhibited by Ni2+ but is weakly inhibited by Co2+, Zn2+, and inhibited by Cu2+); Mus musculus [Hunter 2010]
- H287N (the mutant is substrate-inhibited by Ni2+, Fe2+, Zn2+, and Co2+); Mus musculus [Hunter 2010]
- H386P (does not complement the ferrochelatase-deficient delta-hemH Escherichia coli, the heterodimeric form (co-expressed with wild-type) cannot be isolated as pure protein, no activity); Homo sapiens [Najahi-Missaoui 2005]
- H388A (co-expressed with wild-type, 23-30% of wild-type activity (homogenate), 37.5-43% of wild-type activity (purified enzyme), exhibits a heterodimeric form when purified); Homo sapiens [Ohgari 2005]
- H60D (2fold increased activity); Chironomidae [Wong 2006]
- H60N (more than 4fold increased activity); Chironomidae [Wong 2006]
- H88A (5% of wild-type activity); Bacillus subtilis [Hansson 2007]
- H88A (Kd for Zn(II) is 0.0028 mM, activity is 5% of wild-type); Bacillus subtilis [Hansson 2007]
- I186T (causes erythropoietic protoporphyria, co-expressed with wild-type, no activity in the homogenate); Homo sapiens [Ohgari 2005]
- K202T/D207C (does not form a [2Fe-2S] cluster); Pseudomonas putida [Shepherd 2006]
- K202T/deltaV204/D207C (does not form a [2Fe-2S] cluster); Pseudomonas putida [Shepherd 2006]
- K250M/V251L/W256Y (can not form colonies onto medium containing more than 0.02 mM N-methylprotoporphyrin); Mus musculus [Shi 2006b]
- K250M/V251L/W256Y (higher KM value than the wild-type with protoporphyrin IX as substrate, lower KM-value than the wild-type with Fe2+ as the substrate); Mus musculus [Shi 2004]
- K250N (can not form colonies onto medium containing more than 0.02 mM N-methylprotoporphyrin); Mus musculus [Shi 2006b]
- K304L (the mutant shows 7% activity compared to the wild type enzyme); Homo sapiens [Medlock 2021]
- K87A (92% of wild-type activity); Bacillus subtilis [Hansson 2007]
- K87A (retains 92% of wild-type activity, Kd for Zn(II) is 0.013 mM); Bacillus subtilis [Hansson 2007]
- L62F (increase of Vmax and Km); Saccharomyces cerevisiae [Gora 1996]
- L62Y (no enzymic activity); Saccharomyces cerevisiae [Grzybowska 2002]
- M11V/G104A (higher KM-value than the wild-type with protoporphyrin IX as substrate, lower KM-value than the wild-type with Fe2+ as substrate); Bacillus subtilis [Kwon 2004]
- M267I (causes erythropoietic protoporphyria, co-expressed with wild-type, no activity in the homogenate); Homo sapiens [Ohgari 2005]
- M288K (does not complement the ferrochelatase-deficient delta-hemH Escherichia coli, the heterodimeric form (co-expressed with wild-type) cannot be isolated as pure protein, no activity); Homo sapiens [Najahi-Missaoui 2005]
- M76A (inactive); Homo sapiens [Medlock 2021]
- M76H (the mutant has a higher affinity for heme relative to the wild type enzyme); Homo sapiens [Medlock 2021]
- M76Y (the variant exhibits decreased kcat, as well as KM for mesoporphyrin IX and Km for iron as compared with the wild-type enzyme. The mutant is not able to utilize copper as a substrate in the in vitro); Homo sapiens [Medlock 2021]
- P255G (drastically reduced inhibition of the variants by N-methylprotoporphyrin, can form colonies onto medium containing more than 0.02 mM N-methylprotoporphyrin, but is not paralleled with a decrease in specificity constant and/or catalytic activity); Mus musculus [Shi 2006b]
- P255R (drastically reduced inhibition of the variants by N-methylprotoporphyrin, can form colonies onto medium containing more than 0.02 mM N-methylprotoporphyrin, but is not paralleled with a decrease in specificity constant and/or catalytic activity); Mus musculus [Shi 2006b]
- P255R (higher KM value than the wild-type with protoporphyrin IX as substrate, lower KM-value than the wild-type with Fe2+ as the substrate); Mus musculus [Shi 2004]
- P62R (mutated full-length ferrochelatase, identified in a patient with erythropoietic protoporphyria, successfully targets to mitochondria and does not inhibit cleavage of the mature protein from the leader peptide); Homo sapiens [Cobbold 2006]
- Q248P/S249G/K250P/G252W (can not form colonies onto medium containing more than 0.02 mM N-methylprotoporphyrin); Mus musculus [Shi 2006b]
- Q248P/S249G/K250P/G252W (higher KM value than the wild-type with protoporphyrin IX as substrate, lower KM-value than the wild-type with Fe2+ as the substrate); Mus musculus [Shi 2004]
- Q302A (the mutant shows 40% activity compared to the wild type enzyme); Homo sapiens [Medlock 2021]
- Q302D (the mutant's enzyme activity is below detection limit); Homo sapiens [Medlock 2021]
- Q63A (reduction in enzymic activity, but not in growth rate); Bacillus subtilis [Olsson 2002]
- R115L (Kcat is slightly lower than that of wild-type, but the Km for porphyrin is slightly higher); Homo sapiens [Medlock 2007a]
- R115L (crystal structure is orthorhombic (P212121), possess [2Fe-2S] clusters, presence of an imidazole in the active site); Homo sapiens [Medlock 2007b]
- R115L (exhibits wild-type kinetics, but is more stable than the wild-type); Homo sapiens [Najahi-Missaoui 2005]
- R115L (no impact on enzyme activity, exhibits a stoichiometric burst of product formation and substrate consumption, consistent with a rate-determining step following metal ion chelation); Homo sapiens [Hoggins 2007]
- R115L/E343D (exhibits similar hyperbolic concentration dependencies on porphyrin and ferrous iron concentrations, characteristic two-step mechanism with rapid substrate binding followed by a slower step of metal ion chelation, 7fold decrease in kcat. Mutation primarily affects events occurring after metal ion chelation); Homo sapiens [Hoggins 2007]
- R31G (lower KM-values than the wild-type); Bacillus subtilis [Kwon 2004]
- S102F (thermosensitive phenotype); Saccharomyces cerevisiae [Gora 1996]
- S143T (the mutant exhibits an enhanced Ni2+-chelatase activity over that of the parent wild type ferrochelatase); Rattus norvegicus [McIntyre 2011]
- S143T/F323L (the mutant exhibits an enhanced Ni2+-chelatase activity over that of the parent wild type ferrochelatase); Rattus norvegicus [McIntyre 2011]
- S249A/K250Q/V251C (the ratio of iron/protein is 50% higher than that of the wild-type enzyme, higher KM-values than the wild-type); Mus musculus [Shi 2004]
- S264L (does not complement the ferrochelatase-deficient delta-hemH Escherichia coli); Homo sapiens [Najahi-Missaoui 2005]
- S303A (the mutant shows 47% activity compared to the wild type enzyme); Homo sapiens [Medlock 2021]
- S303P (the mutant's enzyme activity is below detection limit); Homo sapiens [Medlock 2021]
- S303T (the mutant's enzyme activity is below detection limit); Homo sapiens [Medlock 2021]
- S54A (reduced growth rate, accumulation of coproporphyrin III in growth medium, but active enzyme); Bacillus subtilis [Olsson 2002]
- T302A (lower KM-value than the wild-type with protoporphyrin IX as substrate, higher KM-value than the wild-type with Fe2+ as substrate); Bacillus subtilis [Kwon 2004]
- V251L (can not form colonies onto medium containing more than 0.02 mM N-methylprotoporphyrin); Mus musculus [Shi 2006b]
- V251L (higher KM value than the wild-type with protoporphyrin IX as substrate, lower KM-value than the wild-type with Fe2+ as the substrate); Mus musculus [Shi 2004]
- W230Y (more unstable than the wild-type, has 7% of the wild-type activity, does not display any Zn2+-induced quenching); Bacillus subtilis [Hansson 2006]
- Y13F (71% of wild-type activity); Bacillus subtilis [Hansson 2007]
- Y13F (Kd for Zn(II) is 0.0048 mM, Zn(II) bound in a wild-type fashion in the structure); Bacillus subtilis [Hansson 2007]
- Y13F (activity is equal to that of the wild-type enzyme); Bacillus subtilis [Shipovskov 2005]
- Y13M (the modified enzyme inserts Co2+ at a higher rate than the wild-type enzyme but loses the ability to use Cu2+ as a substrate. the mutant enzyme shows the same metal specificity as that of the ferrochelatases from Saccharomyces cerevisiae and human); Bacillus subtilis [Hansson 2011]
- Y13M (the mutant enzyme inserts Co2+ at a higher rate than the wild type ferrochelatase, but it has lost the ability to use Cu2+ as a substrate); Bacillus subtilis [Hansson 2011]

Subunits:
- 1 * 110000, gel filtration in presence of sodium deoxycholate, SDS-PAGE; Cereibacter sphaeroides [Dailey 1986b]
- 1 * 115000, SDS-PAGE, gel filtration in presence of sodium deoxycholate; Cereibacter sphaeroides [Dailey 1982]
- 1 * 40000, SDS-PAGE, gel chromatography in presence of sodium cholate; Bos taurus [Dailey 1983]
- 1 * 42000, SDS-PAGE; Rattus norvegicus, Gallus gallus, Drosophila melanogaster, Bos taurus [Taketani 1981, Hanson 1984, Wang 1999, Nakahashi 1990]
- 1 * 63000, SDS-PAGE; Rattus norvegicus [Mailer 1980]
- N-terminal amino acid sequence; Chironomidae [Leung 2001]
- N-terminal transit peptide targets both CsFeC1 and CsFeC2 solely into plastids, but not into mitochondria; Cucumis sativus [Masuda 2003]
- protoporphyrinogen dehydrogenase PgdH1 and protoporphyrin ferrochelatase PpfC form an 8:8 heterohexadecameric complex that is important for maintaining protoporphyrin IX at low levels. PpfC catalyzes Protoporphyrin IX efficiently whether or not it is part of the complex; Vibrio vulnificus [Kim 2018]
- x * 33000, SDS-PAGE; Thermus thermophilus [Chau 2011]
- x * 38000, SDS-PAGE; Pseudomonas fluorescens [Baysse 2001]
- x * 39000, SDS-PAGE; Saccharomyces cerevisiae [Chau 2011]
- x * 40000, SDS-PAGE; Cucumis sativus, Mus musculus, Homo sapiens [Suzuki 2000, Crooks 2010]
- x * 42000, SDS-PAGE; Sus scrofa [Chau 2010, Chau 2011]
- x * 42000, wild-type, SDS-PAGE; Mus musculus [Shi 2004]
- x * 43000, SDS-PAGE; Chironomus sp. [Leung 2004]
- x * 47000, SDS-PAGE; Chlamydomonas reinhardtii, Cyanidioschyzon merolae [van Lis 2005, Watanabe 2013]
- dimer; Homo sapiens [Bencze 2007, Medlock 2009]
- dimer (2 * 40000, SDS-PAGE, complementation analysis); Saccharomyces cerevisiae [Grzybowska 2002]
- dimer (2 * 40000, SDS-PAGE, gel filtration, wild-type); Homo sapiens [Ohgari 2005]
- dimer (2 * 42000, SDS-PAGE, crystallographic data); Homo sapiens [Dailey 2000]
- dimer (2 * 42700, SDS-PAGE); Chironomidae [Leung 2001]
- dimer (crystallographic data); Bacillus subtilis [Ferreira 1999]
- dimer (full-length enzyme, the CAB domain is necessary for the dimerization of Synechocystis ferrochelatase in vivo); Synechocystis sp. [Sobotka 2011]
- dimer (wild-type, gel filtration); Homo sapiens [Najahi-Missaoui 2005]
- homodimer; Homo sapiens [Chen 2010, Asuru 2012]
- homodimer (2 * 40000, SDS-PAGE); Homo sapiens [Maio 2019]
- homodimer (crystallographic data); Saccharomyces cerevisiae [BRENDA reference 650118]
- homodimer (wild-type enzyme, gel filtration); Synechocystis sp. PCC 6803 [Sobotka 2008]
- monomer; Synechocystis sp. [Storm 2013]
- monomer (SDS-PAGE, gel filtration); Bacillus subtilis, Escherichia coli [Hansson 1994, Miyamoto 1994]
- monomer (crystallographic data); Bacillus subtilis [Dailey 2000]
- monomer (wild-type enzyme and deltaH324 mutant, gel filtration); Synechocystis sp. PCC 6803 [Sobotka 2008]
- monomer or homodimer (the enzyme exists mostly as a pigment-free monomer in cells but can dimerize); Synechocystis sp. PCC 6803 [Pazdernik 2019]
- octamer (8 * 38000, SDS-PAGE, free PpfC); Vibrio vulnificus [Kim 2018]

Molecular weight:
- 110000 Da (1 * 110000, gel filtration in presence of sodium deoxycholate, SDS-PAGE); Cereibacter sphaeroides [Dailey 1986b]
- 115000 Da (1 * 115000, SDS-PAGE, gel filtration in presence of sodium deoxycholate); Cereibacter sphaeroides [Dailey 1982]
- 160000 Da (wild-type enzyme, gel filtration); Synechocystis sp. PCC 6803 [Sobotka 2008]
- 200000 Da (gel filtration); Bos taurus [Taketani 1982]
- 240000 Da (gel filtration); Rattus norvegicus [Taketani 1981]
- 250000-320000 Da (irradiation experiments); Gallus gallus [Tanaka 1976]
- 315000 Da (protoporphyrin ferrochelatase PpfC, gel filtration); Vibrio vulnificus [Kim 2018]
- 32500 Da (monomer, truncated protein, SDS-PAGE); Plasmodium falciparum [Varadharajan 2004]
- 33000 Da (x * 33000, SDS-PAGE); Thermus thermophilus [Chau 2011]
- 35000 Da (SDS-PAGE, gel filtration); Bacillus subtilis, Escherichia coli [Hansson 1994, Miyamoto 1994]
- 38000 Da (deltaH324 mutant, immunoprecipitation); Synechocystis sp. PCC 6803 [Sobotka 2008]
- 38000 Da (monomer, partially purified enzyme, SDS-PAGE); Plasmodium falciparum [Varadharajan 2004]
- 38000 Da (x * 38000, SDS-PAGE); Pseudomonas fluorescens [Baysse 2001]
- 39000 Da (x * 39000, SDS-PAGE); Saccharomyces cerevisiae [Chau 2011]
- 40000 Da (1 * 40000, SDS-PAGE, gel chromatography in presence of sodium cholate); Bos taurus [Dailey 1983]
- 40000 Da (2 * 40000, SDS-PAGE, complementation analysis); Saccharomyces cerevisiae [Grzybowska 2002]
- 40000 Da (2 * 40000, SDS-PAGE, gel filtration, wild-type); Homo sapiens [Ohgari 2005]
- 40000 Da (gel filtration); Homo sapiens [Okuda 1994]
- 40000 Da (x * 40000, SDS-PAGE); Cucumis sativus, Mus musculus, Homo sapiens [Suzuki 2000, Crooks 2010]
- 41200 Da (monomer, calculated from amino acid sequence); Chironomus sp. [Leung 2004]
- 42000 Da (1 * 42000, SDS-PAGE); Rattus norvegicus, Gallus gallus, Drosophila melanogaster, Bos taurus [Taketani 1981, Hanson 1984, Wang 1999, Nakahashi 1990]
- 42000 Da (2 * 42000, SDS-PAGE, crystallographic data); Homo sapiens [Dailey 2000]
- 42000 Da (gel filtration); Mus musculus [Taketani 2007]
- 42000 Da (monomer, partially purified protein, SDS-PAGE); Plasmodium falciparum [Varadharajan 2004]
- 42000 Da (x * 42000, SDS-PAGE); Sus scrofa [Chau 2010, Chau 2011]
- 42000 Da (x * 42000, wild-type, SDS-PAGE); Mus musculus [Shi 2004]
- 42700 Da (2 * 42700, SDS-PAGE); Chironomidae [Leung 2001]
- 43000 Da (x * 43000, SDS-PAGE); Chironomus sp. [Leung 2004]
- 45000 Da (deltaH324 mutant, gel filtration); Synechocystis sp. PCC 6803 [Sobotka 2008]
- 46000 Da (full-length enzyme, immunoprecipitation); Synechocystis sp. PCC 6803 [Sobotka 2008]
- 46100 Da (monomer, predicted from amino acid sequence); Chlamydomonas reinhardtii [van Lis 2005]
- 47000 Da (x * 47000, SDS-PAGE); Chlamydomonas reinhardtii, Cyanidioschyzon merolae [van Lis 2005, Watanabe 2013]
- 50000 Da (minimum molecular weight, gel filtration in presence of Brig 35 and dithiothreitol); Novispirillum itersonii [Dailey 1977]
- 512000 Da (complex between protoporphyrinogen dehydrogenase PgdH1 and protoporphyrin ferrochelatase PpfC, gel filtration); Vibrio vulnificus [Kim 2018]
- 54430 Da (monomer, precursor protein, predicted from amino acid sequence); Chlamydomonas reinhardtii [van Lis 2005]
- 60000 Da (wild-type enzyme, gel filtration); Synechocystis sp. PCC 6803 [Sobotka 2008]
- 63000 Da (1 * 63000, SDS-PAGE); Rattus norvegicus [Mailer 1980]
- 80000 Da (chemical crosslinking plus SDS-PAGE); Saccharomyces cerevisiae [Grzybowska 2002]
- 80000 Da (gel filtration); Homo sapiens [Ohgari 2005]
- 84000 Da (gel filtration); Homo sapiens [Asuru 2012, Maio 2019]
- 86000 Da (gel filtration); Chironomidae [Leung 2001]
- 90000 Da (mutant C406S, dimer, dynamic light scattering); Homo sapiens [Najahi-Missaoui 2005]

pH optimum:
- 5.5 (reverse reaction); Thermus thermophilus, Sus scrofa, Saccharomyces cerevisiae [Chau 2011]
- 5.5-6; Mus musculus [Taketani 2007]
- 5.5-6 (pH optimum for zinc removal); Sus scrofa [Chau 2010]
- 7.2; Bacillus subtilis [Hansson 1994]
- 7.3 (etioplast); Hordeum vulgare [Little 1976]
- 7.3-7.5 (2 optima, pH 7.3-7.5, pH 8.0-8.2, deuteroheme formation); Rattus norvegicus [Koller 1976]
- 7.4 (assay at); Homo sapiens [Mansi 2022]
- 7.5; Novispirillum itersonii [Dailey 1977]
- 7.5-8 (forward reaction); Thermus thermophilus, Sus scrofa, Saccharomyces cerevisiae [Chau 2011]
- 7.5-8 (pH optimum for zinc insertion); Sus scrofa [Chau 2010]
- 7.7; Cucumis sativus [Suzuki 2000]
- 7.8; Lactuca sativa, Rattus norvegicus, Chironomidae [King 1968, Taketani 1981, Leung 2001]
- 7.8 (2 optima: 7.8, 9.2, mesohem and protohem); Spinacia oleracea [Jones 1968]
- 7.8 (mitochondria); Hordeum vulgare [Little 1976]
- 7.95; Neurospora crassa [Birkmayer 1969]
- 8; Bos taurus, Escherichia coli [Taketani 1982, Miyamoto 1994]
- 8 (assay at); Sus scrofa [Abril 2022, Abril 2021]
- 8-8.2 (2 optima, pH 7.3-7.5, pH 8.0-8.2, deuteroheme formation); Rattus norvegicus [Koller 1976]
- 8.25 (protoporphyrin); Gallus gallus [Hanson 1984]
- 8.35 (mesoporphyrin); Gallus gallus [Hanson 1984]
- 8.45 (deuteroporphyrin); Gallus gallus [Hanson 1984]
- 9; Synechocystis sp. [Storm 2013]
- 9.2; Neurospora crassa [Birkmayer 1969]
- 9.2 (2 optima, pH 7.8, pH 9.2, mesohem, protohem); Spinacia oleracea [Jones 1968]

References:
[Jones 1968] Jones, O.T.G. Ferrochelatase of spinach chloroplasts (1968), Biochem. J., 107, 113-119.
[King 1968] King, R.F.G.J.; Page, E.R. Ferrochelatase of lettuce chloroplasts (1968), Biochem. J., 110, 45.
[Birkmayer 1969] Birkmayer, G.D.; Buecher, T. Ferrochelatase in wild-type and in cytoplasmatic mutants of Neurospora crassa (1969), FEBS Lett., 5, 28-30.
[Koller 1976] Koller, M.E.; Romslo, I.; Flatmark, T. Studies on the ferrochelatase activity of isolated rat liver mitochondria with special reference to the effect of oxidizable substrates and oxygen concentration (1976), Biochim. Biophys. Acta, 449, 480-490.
[Little 1976] Little, H.N.; Jones, O.T.G. The subcellular localization and properties of the ferrochelatase of etiolated barley (1976), Biochem. J., 156, 309-314.
[Tanaka 1976] Tanaka, S.; Nagahama, S.; Takeshita, M.; Yoneyama, Y. Molecular weight estimation of protoheme ferro-lyase by radiation inactivation (1976), J. Biochem., 80, 1067-1071.
[Dailey 1977] Dailey, H.A. Purification and characterization of the membrane-bound ferrochelatase from Spirillum itersonii (1977), J. Bacteriol., 132, 302-307.
[Mailer 1980] Mailer, K.; Poulson, R. Ferrochelatase: isolation and purification via affinity chromatography (1980), Biochem. Biophys. Res. Commun., 96, 777-784.
[Taketani 1981] Taketani, Sh.; Tokunaga, R. Rat liver ferrochelatase. Purification, properties, and stimulation by fatty acids (1981), J. Biol. Chem., 256, 12748-12753.
[Dailey 1982] Dailey, H.A. Purification and characterization of membrane-bound ferrochelatase from Rhodopseudomonas sphaeroides (1982), J. Biol. Chem., 257, 14714-14718.
[Taketani 1982] Taketani, S.; Tokunaga, R. Purification and substrate specificity of bovine liver-ferrochelatase (1982), Eur. J. Biochem., 127, 443-447.
[Dailey 1983] Dailey, H.A.; Fleming, J.E. Bovine ferrochelatase. Kinetic analysis of inhibition by N-methylprotoporphyrin, manganese, and heme (1983), J. Biol. Chem., 258, 11453-11459.
[Hanson 1984] Hanson, J.W.; Dailey, H.A. Purification and characterization of chicken erythrocyte ferrochelatase (1984), Biochem. J., 222, 695-700.
[Dailey 1986b] Dailey, H.A. Purification and characterization of bacterial ferrochelatase (1986), Methods Enzymol., 123, 408-415.
[Dailey 1994] Dailey, H.A.; Sellers, V.M.; Dailey, T.A. Mammalian ferrochelatase. Expression and characterization of normal and two human protoporphyric ferrochelatases (1994), J. Biol. Chem., 269, 390-395.
[Wang 1999] Wang, K.F.; Wu, C.K.; Sellers, V.M.; Rose, J.P.; Wang, B.C.; Dailey, H.A. Purification, crystallization and preliminary x-ray analysis of Drosophila melanogaster ferrochelatase (1999), Acta Crystallogr. Sect. D, 55, 1201-1203.
[Hansson 1994] Hansson, M.; Hederstedt, L. Purification and characterisation of a water-soluble ferrochelatase from Bacillus subtilis (1994), Eur. J. Biochem., 220, 201-208.
[Nakahashi 1990] Nakahashi, Y.; Taketani, S.; Sameshima, Y.; Tokunaga, R. Characterization of ferrochelatase in kidney and erythroleukemia cells (1990), Biochim. Biophys. Acta, 1037, 321-327.
[Miyamoto 1994] Miyamoto, K.; Kanaya, S.; Morikawa, K.; Inokuchi, H. Overproduction, purification, and characterization of ferrochelatase from Escherichia coli (1994), J. Biochem., 115, 545-551.
[Okuda 1994] Okuda, M.; Kohno, H.; Furukawa, T.; Tokunaga, R.; Taketani, S. Overexpression in Escherichia coli, and one-step purification of the human recombinant ferrochelatase (1994), Biochim. Biophys. Acta, 1200, 123-128.
[Gora 1996] Gora, M.; Chacinska, A.; Rytka, F.; Labbe-Bois, R. Isolation and functional characterization of mutant ferrochelatases in Saccharomyces cerevisiae (1996), Biochimie, 78, 144-152.
[Grzybowska 2002] Grzybowska, E.; Gora, M.; Plochocka, D.; Rytka, J. Saccharomyces cerevisiae ferrochelatase forms a homodimer (2002), Arch. Biochem. Biophys., 398, 170-178.
[Franco 2000] Franco, R.; Ma, J.G.; Lu, Y.; Ferreira, G.C.; Shelnutt, J.A. Porphyrin interactions with wild-type and mutant mouse ferrochelatase (2000), Biochemistry, 39, 2517-2529.
[BRENDA reference 650118] BRENDA reference 650118 
[Dailey 2000] Dailey, H.A.; Dailey, T.A.; Wu, C.K.; Medlock, A.E.; Wang, K.F.; Rose, J.P.; Wang, B.C. Ferrochelatase at the millennium: structures, mechanisms and [2Fe-2S] clusters (2000), Cell. Mol. Life Sci., 57, 1909-1926.
[Ferreira 1999] Ferreira, G.C. Ferrochelatase (1999), Int. J. Biochem. Cell Biol., 31, 995-1000.
[Olsson 2002] Olsson, U.; Billberg, A.; Sjovall, S.; Al-Karadaghi, S.; Hansson, M. In vivo and in vitro studies of Bacillus subtilis ferrochelatase mutants suggest substrate channeling in the heme biosynthesis pathway (2002), J. Bacteriol., 184, 4018-4024.
[Leung 2001] Leung, Y.K.; Ho, J.W. Purification and properties of ferrochelatase from Chironomidae larvae (2001), Mol. Cell. Biochem., 220, 161-167.
[Suzuki 2000] Suzuki, T.; Masuda, T.; Inokuchi, H.; Shimada, H.; Ohta, H.; Takamiya, K. Overexpression, enzymatic properties and tissue localization of a ferrochelatase of cucumber (2000), Plant Cell Physiol., 41, 192-199.
[Masuda 2003] Masuda, T.; Suzuki, T.; Shimada, H.; Ohta, H.; Takamiya, K. Subcellular localization of two types of ferrochelatase in cucumber (2003), Planta, 217, 602-609.
[Varadharajan 2004] Varadharajan, S.; Sagar, B.K.; Rangarajan, P.N.; Padmanaban, G. Localization of ferrochelatase in Plasmodium falciparum (2004), Biochem. J., 384, 429-436.
[Najahi-Missaoui 2005] Najahi-Missaoui, W.; Dailey, H.A. Production and characterization of erythropoietic protoporphyric heterodimeric ferrochelatases (2005), Blood, 106, 1098-1104.
[Kwon 2004] Kwon, S.J.; Petri, R.; DeBoer, A.L.; Schmidt-Dannert, C. A high-throughput screen for porphyrin metal chelatases: application to the directed evolution of ferrochelatases for metalloporphyrin biosynthesis (2004), ChemBioChem, 5, 1069-1074.
[Ohgari 2005] Ohgari, Y.; Sawamoto, M.; Yamamoto, M.; Kohno, H.; Taketani, S. Ferrochelatase consisting of wild-type and mutated subunits from patients with a dominant-inherited disease, erythropoietic protoporphyria, is an active but unstable dimer (2005), Hum. Mol. Genet., 14, 327-334.
[Shi 2004] Shi, Z.; Ferreira, G.C. Probing the active site loop motif of murine ferrochelatase by random mutagenesis (2004), J. Biol. Chem., 279, 19977-19986.
[Hansson 2006] Hansson, M.D.; Lindstam, M.; Hansson, M. Crosstalk between metal ions in Bacillus subtilis ferrochelatase (2006), J. Biol. Inorg. Chem., 11, 325-333.
[Shipovskov 2005] Shipovskov, S.; Karlberg, T.; Fodje, M.; Hansson, M.D.; Ferreira, G.C.; Hansson, M.; Reimann, C.T.; Al-Karadaghi, S. Metallation of the transition-state inhibitor N-methyl mesoporphyrin by ferrochelatase: implications for the catalytic reaction mechanism (2005), J. Mol. Biol., 352, 1081-1090.
[Leung 2004] Leung, Y.K.; Wong, K.F.; Lee, H.K.; Ho, J.W. Cloning and characterization of chironomidae ferrochelatase: copper activation of the purified ferrochelatase (2004), Mol. Cell. Biochem., 262, 225-231.
[van Lis 2005] van Lis, R.; Atteia, A.; Nogaj, L.A.; Beale, S.I. Subcellular localization and light-regulated expression of protoporphyrinogen IX oxidase and ferrochelatase in Chlamydomonas reinhardtii (2005), Plant Physiol., 139, 1946-1958.
[Shepherd 2006] Shepherd, M.; Dailey, T.A.; Dailey, H.A. A new class of [2Fe-2S]-cluster-containing protoporphyrin (IX) ferrochelatases (2006), Biochem. J., 397, 47-52.
[Shi 2006b] Shi, Z.; Ferreira, G.C. Modulation of inhibition of ferrochelatase by N-methylprotoporphyrin (2006), Biochem. J., 399, 21-28.
[Taketani 2007] Taketani, S.; Ishigaki, M.; Mizutani, A.; Uebayashi, M.; Numata, M.; Ohgari, Y.; Kitajima, S. Heme synthase (ferrochelatase) catalyzes the removal of iron from heme and demetalation of metalloporphyrins (2007), Biochemistry, 46, 15054-15061.
[Hoggins 2007] Hoggins, M.; Dailey, H.A.; Hunter, C.N.; Reid, J.D. Direct measurement of metal ion chelation in the active site of human ferrochelatase (2007), Biochemistry, 46, 8121-8127.
[Hansson 2007] Hansson, M.D.; Karlberg, T.; Rahardja, M.A.; Al-Karadaghi, S.; Hansson, M. Amino acid residues His183 and Glu264 in Bacillus subtilis ferrochelatase direct and facilitate the insertion of metal ion into protoporphyrin IX (2007), Biochemistry, 46, 87-94.
[Bencze 2007] Bencze, K.Z.; Yoon, T.; Millan-Pacheco, C.; Bradley, P.B.; Pastor, N.; Cowan, J.A.; Stemmler, T.L. Human frataxin: Iron and ferrochelatase binding surface (2007), Chem. Commun. (Camb. ), 18, 1798-1800.
[Sobotka 2008] Sobotka, R.; McLean, S.; Zuberova, M.; Hunter, C.N.; Tichy, M. The C-terminal extension of ferrochelatase is critical for enzyme activity and for functioning of the tetrapyrrole pathway in Synechocystis PCC 6803 (2008), J. Bacteriol., 6, 2086-2095.
[Medlock 2007a] Medlock, A.E.; Dailey, T.A.; Ross, T.A.; Dailey, H.A.; Lanzilotta, W.N. A pi-helix switch selective for porphyrin deprotonation and product release in human ferrochelatase (2007), J. Mol. Biol., 373, 1006-1016.
[Cobbold 2006] Cobbold, C.; Roberts, A.; Badminton, M. Erythropoietic protoporphyria: a functional analysis of the leader sequence of human ferrochelatase (2006), Mol. Genet. Metab., 89, 227-232.
[Medlock 2007b] Medlock, A.; Swartz, L.; Dailey, T.A.; Dailey, H.A.; Lanzilotta, W.N. Substrate interactions with human ferrochelatase (2007), Proc. Natl. Acad. Sci. USA, 104, 1789-1793.
[Wong 2006] Wong, K.F.; Ho, J.W. Identification of histidine-60 interaction with copper in activation of Chironomidae ferrochelatase (2006), Protein Pept. Lett., 13, 443-446.
[Chen 2010] Chen, W.; Dailey, H.A.; Paw, B.H. Ferrochelatase forms an oligomeric complex with mitoferrin-1 and Abcb10 for erythroid heme biosynthesis (2010), Blood, 116, 628-630.
[Medlock 2009] Medlock, A.E.; Carter, M.; Dailey, T.A.; Dailey, H.A.; Lanzilotta, W.N. Product release rather than chelation determines metal specificity for ferrochelatase (2009), J. Mol. Biol., 393, 308-319.
[Chau 2010] Chau, T.T.; Ishigaki, M.; Kataoka, T.; Taketani, S. Porcine ferrochelatase: the relationship between iron-removal reaction and the conversion of heme to Zn-protoporphyrin (2010), Biosci. Biotechnol. Biochem., 74, 1415-1420.
[Crooks 2010] Crooks, D.; Ghosh, M.; Haller, R.; Tong, W.; Rouault, T. Posttranslational stability of the heme biosynthetic enzyme ferrochelatase is dependent on iron availability and intact iron-sulfur cluster assembly machinery (2010), Blood, 115, 860-869.
[Hunter 2010] Hunter, G.; Ferreira, G. Identification and characterization of an inhibitory metal ion-binding site in ferrochelatase (2010), J. Biol. Chem., 285, 41836-41841.
[Hansson 2011] Hansson, M.D.; Karlberg, T.; Soederberg, C.A.; Rajan, S.; Warren, M.J.; Al-Karadaghi, S.; Rigby, S.E.; Hansson, M. Bacterial ferrochelatase turns human: Tyr13 determines the apparent metal specificity of Bacillus subtilis ferrochelatase (2011), J. Biol. Inorg. Chem., 16, 235-242.
[Sobotka 2011] Sobotka, R.; Tichy, M.; Wilde, A.; Hunter, C.N. Functional assignments for the carboxyl-terminal domains of the ferrochelatase from Synechocystis PCC 6803: the CAB domain plays a regulatory role, and region II is essential for catalysis (2011), Plant Physiol., 155, 1735-1747.
[McIntyre 2011] McIntyre, N.R.; Franco, R.; Shelnutt, J.A.; Ferreira, G.C. Nickel(II) chelatase variants directly evolved from murine ferrochelatase: porphyrin distortion and kinetic mechanism (2011), Biochemistry, 50, 1535-1544.
[Asuru 2012] Asuru, A.P.; An, M.; Busenlehner, L.S. Dissection of porphyrin-induced conformational dynamics in the heme biosynthesis enzyme ferrochelatase (2012), Biochemistry, 51, 7116-7127.
[Chau 2011] Chau, T.T.; Ishigaki, M.; Kataoka, T.; Taketani, S. Ferrochelatase catalyzes the formation of Zn-protoporphyrin of dry-cured ham via the conversion reaction from heme in meat (2011), J. Agric. Food Chem., 59, 12238-12245.
[Watanabe 2013] Watanabe, S.; Hanaoka, M.; Ohba, Y.; Ono, T.; Ohnuma, M.; Yoshikawa, H.; Taketani, S.; Tanaka, K. Mitochondrial localization of ferrochelatase in a red alga Cyanidioschyzon merolae (2013), Plant Cell Physiol., 54, 1289-1295.
[Storm 2013] Storm, P.; Tibiletti, T.; Hall, M.; Funk, C. Refolding and enzyme kinetic studies on the ferrochelatase of the cyanobacterium Synechocystis sp. PCC 6803 (2013), PLoS ONE, 8, e55569.
[Baysse 2001] Baysse, C.; Matthijs, S.; Pattery, T.; Cornelis, P. Impact of mutations in hemA and hemH genes on pyoverdine production by Pseudomonas fluorescens ATCC17400 (2001), FEMS Microbiol. Lett., 205, 57-63.
[Kim 2018] Kim, H.; Kim, H.; Lee, J.K. Biochemical characterization of protoporphyrinogen dehydrogenase and protoporphyrin ferrochelatase of Vibrio vulnificus and the critical complex formation between these enzymes (2018), Biochim. Biophys. Acta, 1862, 2674-2687 .
[Medlock 2021] Medlock, A.E.; Najahi-Missaoui, W.; Shiferaw, M.T.; Albetel, A.N.; Lanzilotta, W.N.; Dailey, H.A. Insight into the function of active site residues in the catalytic mechanism of human ferrochelatase (2021), Biochem. J., 478, 3239-3252 .
[Maio 2019] Maio, N.; Kim, K.S.; Holmes-Hampton, G.; Singh, A.; Rouault, T.A. Dimeric ferrochelatase bridges ABCB7 and ABCB10 homodimers in an architecturally defined molecular complex required for heme biosynthesis (2019), Haematologica, 104, 1756-1767 .
[Pazdernik 2019] Pazdernik, M.; Mares, J.; Pilny, J.; Sobotka, R. The antenna-like domain of the cyanobacterial ferrochelatase can bind chlorophyll and carotenoids in an energy-dissipative configuration (2019), J. Biol. Chem., 294, 11131-11143 .
[Abril 2022] Abril, B.; Sanchez-Torres, E.; Bou, R.; Benedito, J.; Garcia-Perez, J. Influence of pork liver drying on ferrochelatase activity for zinc protoporphyrin formation (2022), LWT-Food Sci. Technol., 171, 114128.
[Mansi 2022] Mansi, M.; Howley, R.; Chen, B. Methods to measure the inhibition of ABCG2 transporter and ferrochelatase activity to enhance aminolevulinic acid-protoporphyrin IX fluorescence-guided tumor detection and resection (2022), Methods Mol. Biol., 2394, 823-835.
[Abril 2021] Abril, B.; Sanchez-Torres, E.A.; Bou, R.; Garcia-Perez, J.V.; Benedito, J. Ultrasound intensification of ferrochelatase extraction from pork liver as a strategy to improve ZINC-protoporphyrin formation (2021), Ultrason. Sonochem., 78, 105703.